A biochemical reaction

Equation:
Cyanidin + Succinate + CO2 + 2 H2O <=> Leucocyanidin + 2-Oxoglutarate + Oxygen + H+

Compounds:
  H2O (C00001, H2O)
  Oxygen (C00007, O2)
  CO2 (C00011, CO2)
  2-Oxoglutarate (C00026, C5H6O5)
  Succinate (C00042, C4H6O4)
  H+ (C00080, H)
  Cyanidin (C05905, C15H11O6)
  Leucocyanidin (C05906, C15H14O7)

Substrate-product pairs:
  Cyanidin / Leucocyanidin (RC01114)

Pathways:
  Flavonoid biosynthesis (map00941)
  Metabolic pathways (map01100)
  Biosynthesis of secondary metabolites (map01110)

The reaction described above: leucocyanidin,2-oxoglutarate:oxygen oxidoreductase
KEGG reaction R05036

Enzymes:
  anthocyanidin synthase (EC 1.14.20.4)

Orthologs:
  anthocyanidin synthase (ANS, K05277): Arabidopsis AT4G22870, LDOX

Comment:
  Leucoanthocyanidin dioxygenase
  acidification
